NEU4 (Sialidase-4, Q8WWR8, 2), Homo sapiens

Lipid metabolism enzyme curated in SwissLipids (SLP:000001400). Curated reactions: 8.

1. H2O + α-N-acetylneuraminyl-(2→8)-α-N-acetylneuraminyl-(2→3)-β-D-galactosyl-(1→4)-β-D-glucosyl-(1↔1)-ceramide => N-acetylneuraminate + α-N-acetylneuraminyl-(2→3)-β-D-galactosyl-(1→4)-β-D-glucosyl-(1↔1)-ceramide (RHEA:48121)
2. α-N-acetylneuraminosyl-(2→3)-β-D-galactosyl-(1→3)-N-acetyl-β-D-galactosaminyl-(1→4)-[α-N-acetylneuraminosyl-(2→3)]-β-D-galactosyl-(1→4)-β-D-glucosyl-(1↔1ʼ)-ceramide + H2O => β-D-galactosyl-(1→3)-β-D-galactosaminyl-(1→4)-[ α-N-acetylneuraminosyl-(2→3)]-β-D-galactosyl-(1→4)-β-D-glucosyl-(1↔1ʼ)-ceramide + N-acetylneuraminate (RHEA:47833)
3. Ganglioside GD3 (d18:1) + H2O => N-acetylneuraminate + Ganglioside GM3 (d18:1) (RHEA:48125)
4. H2O + Ganglioside GD1a (d18:1) => Ganglioside GM1 (d18:1) + N-acetylneuraminate (RHEA:47857)
5. Ganglioside GM2 + H2O => N-acetyl-beta-D-galactosaminyl-(1->4)-beta-D-galactosyl-(1->4)-beta-D-glucosyl-(11')-ceramide + N-acetylneuraminate (RHEA:48173)
6. H2O + Ganglioside GM2 (d18:1) => Ganglioside GA2 (d18:1) + N-acetylneuraminate (RHEA:48069)
7. α-N-acetylneuraminyl-(2→3)-β-D-galactosyl-(1→4)-β-D-glucosyl-(1↔1)-ceramide + H2O => beta-D-galactosyl-(1->4)-beta-D-glucosyl-(11)-ceramide + N-acetylneuraminate (RHEA:48137)
8. Ganglioside GM3 (d18:1) + H2O => Lactosyl ceramide (d18:1(4E)) + N-acetylneuraminate (RHEA:47901)